Pathway figure: Salient features of EBV latent transcripts during B-cell transformation, followed by B-cell lymphoma development
Paper: Mechanisms of B-Cell Oncogenesis Induced by Epstein-Barr Virus. Abhik Saha, et al. J Virol. 2019 Jul 1;93(13):e00238-19. PMC6580952, F1
Possible Homo sapiens genes, matched automatically to the figure's text: CD40, PAX5, BCL2, TRADD, ATR, BCR, MDM2, E2F1, E2F6, PIM1, CDC25C, BCL6, IRF4, ATG3, ATG5, ATG7, CCND2, CCND1, CDK6, CDK2, MIR221

Caption: Salient features of EBV latent transcripts during B-cell transformation, followed by B-cell lymphoma development. After initial infection of oropharyngeal epithelial cells, EBV primarily infects the naive B lymphocytes. Subsequently, the infected B cells are growth transformed, expressing a subset of viral genes, with 6 nuclear antigens (EBNAs), 3 membrane proteins (LMPs), and several noncoding RNAs (EBERs and BARTs). EBNA1 binds to the episome origin of replication to allow viral genome replication. EBNA2 transcriptionally activates a number of viral (red) and cellular (black) genes through recruiting cell transcription factors (TFs), like RBP-Jκ, and induces cell growth. EBNALP promotes EBNA2-mediated gene transcription. EBNA3 proteins (EBNA3A, EBNA3B, and EBNA3C) modulate viral gene and Notch signaling by blocking EBNA2 association with RBP-Jκ. Both EBNA3A and EBNA3C recruit several epigenetic modifications (such as polycomb repressor complex 2 [PRC2]) to transcriptionally repress BIM, BLIMP-1, and p15, p16, and p18 expression and inhibit B-cell-to-plasma cell differentiation. Through epigenetic control, EBNA3C transactivates ATG3, ATG5, and ATG7 expression, thereby promoting autophagosome formation. EBNA3A and EBNA3C enhance miR221/222 transcription, which in turn block p27 and p57 translation. EBNA3C employs several mechanisms to block p53-mediated apoptotic activities. For example, EBNA3C recruits Mdm2 E3 ligase activity and stabilizes Gemin3 to enhance p53 degradation, and it competes with ING4 and ING5 binding to block p53-dependent apoptosis. EBNA3C enhances Pim-1-mediated p21 phosphorylation and degradation. Both EBNA3A and EBNA3C interact with Chk2 and facilitate the G2-M transition. In response to DNA damage signals, EBNA3C enhances E2F1 degradation, thereby blocking E2F1-mediated apoptosis. EBNA3C binds to E2F6 to block E2F1-mediated transcription. EBNA3C forms complexes and enhances the kinase activities of CyclinD1/CDK6, CyclinD2/CDK6, and CyclinA/CDK2 and augments pRb phosphorylation. EBNA3C recruits IRF4 to block Bcl6 expression and enhances IRF8 degradation. EBNA3C increases ubiquitin-proteasome-mediated degradation of hyperphosphorylated pRb, p27, and Bcl6, which facilitates the G1-S transition of the cell cycle. LMP1 mimics CD40 signaling and prevents apoptosis by upregulating bcl-2 and A20. LMP1, through interacting with tumor necrosis factor receptor (TNFR)-associated factors (TRAFs) and TNFR-associated death domain (TRADD) protein, constitutively induces NF-κB signaling pathway. LMP1 also activates JAK/STAT, ERK mitogen-activated protein kinase (MAPK), IRF, and Wnt signaling pathways. LMP2A blocks B-cell receptor (BCR) signaling, while LMP2B regulates LMP2A functions. EBV noncoding RNAs, the EBERs (EBER1 and EBER2), regulate the innate immune response and block apoptosis. EBER2 recruits PAX5 to the terminal repeat (TR) region of nascent viral transcript, which helps for viral lytic replication. BARTs mediate the evasion of T and NK cells during infection of B cells in peripheral blood lymphocytes.
